Pathway: sterol biosynthesis
Organism: Methylococcus capsulatus (strain ATCC 33009 / NCIMB 11132 / Bath)

Class: Steroid biosynthesis

Member: 4beta-methylsterol monooxygenase, gene sdmA (MCA1016), UniProt Q60A55, EC 1.14.13.246
  a 3beta-hydroxy-4,4-dimethylsteroid + 3 NADH + 3 O2 + 2 H(+) = a 3beta-hydroxy-4alpha-methylsteroid-4beta-carboxylate + 3 NAD(+) + 4 H2O [RHEA:60048] PMID:29784781
  4,4-dimethyl-5alpha-cholesta-8,24-dien-3beta-ol + 3 NADH + 3 O2 + 2 H(+) = 4beta-carboxy-4alpha-methyl-5alpha-cholesta-8,24-dien-3beta-ol + 3 NAD(+) + 4 H2O [RHEA:60068] PMID:29784781
  a 3beta-hydroxy-4,4-dimethylsteroid + NADH + O2 + H(+) = a 3beta-hydroxy-4beta-hydroxymethyl-4alpha-methylsteroid + NAD(+) + H2O [RHEA:60052] PMID:29784781
  a 3beta-hydroxy-4beta-hydroxymethyl-4alpha-methylsteroid + NADH + O2 + H(+) = a 3beta-hydroxy-4beta-formyl-4alpha-methylsteroid + NAD(+) + 2 H2O [RHEA:60056] PMID:29784781
  a 3beta-hydroxy-4beta-formyl-4alpha-methylsteroid + NADH + O2 = a 3beta-hydroxy-4alpha-methylsteroid-4beta-carboxylate + NAD(+) + H2O [RHEA:60064] PMID:29784781
  4,4-dimethyl-5alpha-cholesta-8,24-dien-3beta-ol + NADH + O2 + H(+) = 4beta-hydroxymethyl-4alpha-methylzymosterol + NAD(+) + H2O [RHEA:60072] PMID:29784781
  4beta-hydroxymethyl-4alpha-methylzymosterol + NADH + O2 + H(+) = 4beta-formylmethyl-4alpha-methyl-5alpha-cholesta-8,24-dien-3beta-ol + NAD(+) + 2 H2O [RHEA:60076] PMID:29784781
  4beta-formylmethyl-4alpha-methyl-5alpha-cholesta-8,24-dien-3beta-ol + NADH + O2 = 4beta-carboxy-4alpha-methyl-5alpha-cholesta-8,24-dien-3beta-ol + NAD(+) + H2O [RHEA:60080] PMID:29784781
  Cofactors: [2Fe-2S] cluster
  Evidence for the pathway: curator inference (PMID:29784781)
Member: Sterol demethylase protein B, gene sdmB (MCA1017), UniProt Q60A54, EC 1.1.1.270, 1.1.1.417
  a 3beta-hydroxy-4alpha-methylsteroid-4beta-carboxylate + NAD(+) = a 4alpha-methyl-3-oxosteroid + CO2 + NADH [RHEA:60084] PMID:29784781
  a 3beta-hydroxy-4alpha-methylsteroid-4beta-carboxylate + NADP(+) = a 4alpha-methyl-3-oxosteroid + CO2 + NADPH [RHEA:60088] PMID:29784781
  4beta-carboxy-4alpha-methyl-5alpha-cholesta-8,24-dien-3beta-ol + NAD(+) = 3-dehydro-4alpha-methylzymosterol + CO2 + NADH [RHEA:60092] PMID:29784781
  4beta-carboxy-4alpha-methyl-5alpha-cholesta-8,24-dien-3beta-ol + NADP(+) = 3-dehydro-4alpha-methylzymosterol + CO2 + NADPH [RHEA:60096] PMID:29784781
  3-dehydro-4alpha-methylzymosterol + NADPH + H(+) = 4alpha-methylzymosterol + NADP(+) [RHEA:36379] PMID:29784781
  Evidence for the pathway: curator inference (PMID:29784781)
